A biochemical reaction

Equation:
ATP + dUMP <=> ADP + dUDP

Compounds:
ATP (C00002, C10H16N5O13P3)
ADP (C00008, C10H15N5O10P2)
dUMP (C00365, C9H13N2O8P)
dUDP (C01346, C9H14N2O11P2)

Substrate-product pairs:
ATP / ADP (RC00002)
dUMP / dUDP (RC00002)

Pathways:
Pyrimidine metabolism (map00240)
Metabolic pathways (map01100)
Nucleotide metabolism (map01232)

This reaction is ATP:dUMP phosphotransferase.
KEGG reaction R02098

Enzymes:
nucleoside-phosphate kinase (EC 2.7.4.4)
dTMP kinase (EC 2.7.4.9)

Orthologs:
dTMP kinase (tmk, DTYMK, K00943): human DTYMK; budding yeast CDC8; Arabidopsis ZEU1; E. coli tmk

Cross-references:
RHEA: 30658
